Pathway figure: Mevalonate Synthesis
Paper: The Interleukin-6 inflammation pathway from cholesterol to aging – Role of statins, bisphosphonates and plant polyphenols in aging and age-related diseases. Sota Omoigui. Immun Ageing. 2007;4:1-1. PMC1845171, F1
